UNC1215
Homo sapiens, Comparative Toxicogenomics Database, MeSH C580998

UNC1215 results in increased degradation of protein:
- DNMT1 (PMID 24492612)
- SOX2 (PMID 30089852)

Interactions in context:
- UNC1215 inhibits the reaction [L3MBTL3 protein binds to BCLAF1 protein] (PMID 23292653)
- UNC1215 inhibits the reaction [PHF20L1 protein binds to DNMT1 protein] (PMID 24492612)
- UNC1215 binds to and results in decreased activity of L3MBTL3 protein (PMID 23292653)
